MNXR106586: Arginine racemase

Reaction: D-arginine (MNXM1552) = L-arginine (MNXM739527)
Mass and charge balanced.
Compounds:
- D-arginine (MNXM1552; chebi:32689), C6H15N4O2, charge 1, SMILES NC(=[NH2+])NCCC[C@@H]([NH3+])C(=O)[O-]
- L-arginine (MNXM739527; chebi:32682), C6H15N4O2, charge 1, SMILES NC(=[NH2+])NCCC[C@H]([NH3+])C(=O)[O-]
EC numbers: 5.1.1.10 (amino-acid racemase); 5.1.1.9 (arginine racemase)

The same reaction in each source database:
- BiGG ARGR (Arginine racemase): D-Arginine = L-Arginine
- KEGG R00567 (arginine racemase): L-Arginine <=> D-Arginine
- MetaCyc ARGININE-RACEMASE-RXN: L-arginine <=> D-arginine
- Rhea 18069: L-arginine = D-arginine
- ModelSEED rxn00406 (arginine racemase; L-Arginine racemase; R00567): L-Arginine = D-Arginine
- VMH ARGR: L-arginine => D-arginine
